lobophorin B biosynthetic gene cluster from Streptomyces sp. SCSIO 01127 (MIBiG BGC0001004)

Organism: Streptomyces sp. SCSIO 01127 (NCBI taxon 1035052)
Biosynthetic class: PKS, Type I
Locus: KC013978.1, positions 2344-100910. Evidence linking the locus to the compound: Knock-out studies; Enzymatic assays
Annotation: completeness complete, quality questionable.

Compounds
lobophorin B: C61H90N2O21, 1186.6036 Da; SMILES [H][C@@]12C=C[C@]3([H])C(C)=CCC(O[C@H]4C[C@](C)([C@H](NC(=O)OC)[C@H](C)O4)N(=O)=O)C(C)=C[C@@H]4C=C(CO)[C@@H](C)CC44OC(=O)C(=C4O)C(=O)[C@]3(C)[C@@]1([H])[C@H](C)C[C@@H](C)[C@H]2O[C@@H]1C[C@@H](O[C@@H]2C[C@@H](O)[C@@H](O[C@@H]3C[C@@H](O)[C@@H](OC)[C@H](C)O3)[C@H](C)O2)[C@@H](O)[C@H](C)O1; bioactivity: antibacterial, cytotoxic; database ids npatlas:NPA011650, pubchem:44566672

The cluster described is found within Streptomyces sp. SCSIO 01127

Genes, in cluster order
lobR1 (AGI99474.1; 195 aa, + strand): TetR type regulatory protein. predicted role: regulatory
lobT1 (AGI99475.1; 497 aa, - strand): efflux permease. predicted role: transport
lobP1 (AGI99476.1; 392 aa, + strand): p450 monooxygenase. predicted role: biosynthetic, additional; domains p450
lobU1 (AGI99477.1; 326 aa, + strand): aldo/keto reductase. predicted role: biosynthetic, additional
lobS1 (AGI99478.1; 271 aa, + strand): sugar-O-methyltransferase. role: tailoring (shown by knock-out; activity assay)
lobS2 (AGI99479.1; 384 aa, - strand): sugar 4-aminotransferase. predicted role: biosynthetic, additional; domain order Aminotran_5
lobS3 (AGI99480.1; 266 aa, + strand): SAM-dependent methyltransferase. predicted role: biosynthetic, additional
lobG1 (AGI99481.1; 391 aa, + strand): glycosyltransferase. role: tailoring (shown by knock-out); domains MGT
lobA1 (AGI99482.1; 3936 aa, - strand): Type I polyketide synthase. predicted role: biosynthetic; domain order PKS_Docking_Nterm - PKS_KS(Modular-KS) - PKS_AT - PKS_DH - PKS_ER - PKS_KR - PKS_PP - PKS_KS(Modular-KS) - PKS_AT - PKS_DH - PKS_KR - ACP - PKS_Docking_Cterm
lobS4 (AGI99483.1; 483 aa, + strand): sugar 2,3-dehydratase
lobB (AGI99484.1; 253 aa, + strand): thioesterase. predicted role: biosynthetic, additional; domain order Thioesterase
lobP2 (AGI99485.1; 506 aa, + strand): FAD-dependent oxidoreductase. predicted role: biosynthetic, additional
lobG2 (AGI99486.1; 416 aa, - strand): glycosyltransferase. role: tailoring (shown by knock-out); domains MGT
lobG3 (AGI99487.1; 400 aa, - strand): glycosyltransferase. role: tailoring (shown by knock-out); domains MGT
lobR2 (AGI99488.1; 205 aa, + strand): TetR type regulatory protein. predicted role: regulatory
lobC1 (AGI99489.1; 616 aa, - strand): hydrolase superfamily dihydrolipo- amide acyltransferase-like protein
lobC2 (AGI99490.1; 75 aa, - strand): ACP. predicted role: biosynthetic, additional; domain order PP-binding
lobC3 (AGI99491.1; 621 aa, - strand): FkbH-like protein. predicted role: biosynthetic, additional; domain order FkbH
lobC4 (AGI99492.1; 342 aa, - strand): ketoacyl acylcarrier protein synthase III. predicted role: biosynthetic, additional; domains fabH
lobP3 (AGI99493.1; 492 aa, - strand): FAD-dependent oxidoreductase. predicted role: biosynthetic, additional
lobA2 (AGI99494.1; 1573 aa, - strand): Type I polyketide synthase. predicted role: biosynthetic; domain order PKS_Docking_Nterm - PKS_KS(Modular-KS) - PKS_AT - PKS_KR - ACP
lobA3 (AGI99495.1; 1798 aa, - strand): Type I polyketide synthase. predicted role: biosynthetic; domain order PKS_KS(Modular-KS) - PKS_AT - PKS_DH - PKS_KR - ACP - PKS_Docking_Cterm
lobA4 (AGI99496.1; 7151 aa, - strand): Type I polyketide synthase. predicted role: biosynthetic; domain order PKS_Docking_Nterm - PKS_KS(Modular-KS) - PKS_AT - PKS_DH - PKS_KR - ACP - PKS_KS(Modular-KS) - PKS_AT - PKS_DH - PKS_KR - ACP - PKS_KS(Modular-KS) - PKS_AT - PKS_DH - PKS_KR - ACP - PKS_KS(Modular-KS) - PKS_AT - PKS_DH - PKS_KR - PKS_PP
lobA5 (AGI99497.1; 6353 aa, - strand): type I polyketide synthase. predicted role: biosynthetic; domain order PKS_KS(Hybrid-KS) - PKS_AT - ACP - PKS_KS(Modular-KS) - PKS_AT - PKS_DH - PKS_KR - PKS_PP - PKS_KS(Modular-KS) - PKS_AT - PKS_DH - PKS_KR - ACP - PKS_KS(Modular-KS) - PKS_AT - PKS_DH - PKS_KR - PKS_PP - PKS_Docking_Cterm
lonU2 (AGI99498.1; 151 aa, - strand): unknown
lobS5 (AGI99499.1; 414 aa, - strand): sugar 3-C-methyl transferase
lobS6 (AGI99500.1; 373 aa, - strand): sugar 3-aminotransferase. predicted role: biosynthetic, additional; domains DegT_DnrJ_EryC1
lobS7 (AGI99501.1; 439 aa, - strand): FAD-dependent oxidoreductase. predicted role: biosynthetic; domains CaiA, Acyl-CoA_dh_N, Acyl-CoA_dh_M, Acyl-CoA_dh_1
lobS8 (AGI99502.1; 341 aa, - strand): sugar 4,6-dehydratase. predicted role: biosynthetic, additional; domain order NAD_binding_4
lobS9 (AGI99503.1; 298 aa, - strand): sugar nucleotidyltransferase. predicted role: biosynthetic, additional; domains NTP_transf_3
lobS10 (AGI99504.1; 332 aa, - strand): sugar 3-ketoreductase. predicted role: biosynthetic, additional
lobS11 (AGI99505.1; 202 aa, - strand): sugar 5-epimerase. predicted role: biosynthetic, additional; domains dTDP_sugar_isom
lobR3 (AGI99506.1; 274 aa, - strand): TetR type regulatory protein. predicted role: regulatory
lobT2 (AGI99507.1; 211 aa, - strand): Forkhead-associated protein
lobR4 (AGI99508.1; 298 aa, - strand): putative regulatory protein
lobR5 (AGI99509.1; 309 aa, - strand): LysR family transcriptional regulator. predicted role: regulatory

Assembly line
Module 0 on lobA5 (PKS modular): ketosynthase - acyltransferase - ACP
Module 1 on lobA5 (PKS modular): ketosynthase - acyltransferase - ketoreductase - ACP
Module 2 on lobA5 (PKS modular): ketosynthase - acyltransferase - ketoreductase - dehydratase - ACP
Module 3 on lobA5 (PKS modular): ketosynthase - acyltransferase - ketoreductase - dehydratase - ACP
Module 4 on lobA4 (PKS modular): ketosynthase - acyltransferase - ketoreductase - dehydratase - ACP
Module 5 on lobA4 (PKS modular): ketosynthase - acyltransferase - ketoreductase - dehydratase - ACP
Module 6 on lobA4 (PKS modular): ketosynthase - acyltransferase - ketoreductase - dehydratase - ACP
Module 7 on lobA4 (PKS modular): ketosynthase - acyltransferase - ketoreductase - ACP
Module 8 on lobA3 (PKS modular): ketosynthase - acyltransferase - ketoreductase - dehydratase - ACP
Module 9 on lobA1 (PKS modular): ketosynthase - acyltransferase - ketoreductase - dehydratase - enoylreductase - ACP
Module 10 on lobA1 (PKS modular): ketosynthase - acyltransferase - ketoreductase - dehydratase - ACP
Module 11 on lobA2 (PKS modular): ketosynthase - acyltransferase - ketoreductase - ACP

References: PMID 23868295, PMID 23432710, PMID 21897400